Reaction: thiosulfate (MNXM1094289) [side 1] + (S)-malate (MNXM1107192) [side 2] = thiosulfate (MNXM1094289) [side 2] + (S)-malate (MNXM1107192) [side 1]
Mass and charge balanced. Transport between compartments.

The same reaction in each source database:
- BiGG: Thiosulfate [cytosol] + L-Malate [mitochondrion] = L-Malate [cytosol] + Thiosulfate [mitochondrion]
- VMH: L-malate [cytosol] + thiosulfate(2-) [mitochondrion] => L-malate [mitochondrion] + thiosulfate(2-) [cytosol]

Names: Malate:thiosulfate antiport, mitochondrial

Source identifiers: BiGG MALTSULtm, VMH MALTSULtm
MetaNetX MNXR101357
